SynGO synapse annotation of Tmem108
GO-CAM causal activity model. Organism: Mus musculus.
Rationale: Figure 4c: TMEM108 puncta colabeled with GFP-GluA2 in spines and dendrites. Figure 3: Abnormal Excitatory Transmission in Tmem108 MT DG Granule Neurons. "The total excitatory charge transfer was decreased in MT mice compared with WT mice (Fig. 3B). However, the inhibitory synaptic charge was comparable (Fig. 3C). Consequently, the sEPSC/sIPSC ratio was decreased by almost 50% (Fig. 3D). To determine whether Tmem108 mutation altered evoked postsynaptic currents, we stimulated medial perforant pathway (MPP) with stimuli at gradually increasing intensity. As shown in Fig. 3 E-G, amplitudes of eEPSCs, but not eIPSCs, were reduced. These results suggest that the excitatory/inhibitory (E/I) balance was disrupted by Tmem108 mutation, mostly due to impaired excitatory synaptic activity." Figure 4: Decreased AMPA Receptor Surface Level of Tmem108-Deficient DG Granule Neurons. "Next, we stained neurons for endogenous GluA2 under permeabilizing and nonpermeabilizing conditions to assess total and surface AMPA receptors, respectively (21) (Fig. 4 D and E). Granule neurons were identified by Prox1 antibody. GluA2 staining was similar between permeabilized WT and MT granule neurons (Fig. 4D), indicating little change in total GluA2 level, in agreement with Western blot data (Fig. 4A). However, GluA2 staining was reduced in nonpermeabilized MT granule neurons, compared with that of WT (Fig. 4E). Quantitatively, reduction was observed in the number of GluA2 puncta, the puncta area, and soma GluA2 intensity (Fig. 4F), suggesting that Tmem108 may regulate GluA2 trafficking. To test this hypothesis in the same neurons, we transfected GFP-GluA2 in granule cells. Surface GluA2 in live neurons was first labeled with chicken anti-GFP antibody (visualized by donkey anti-chicken antibody, red). Neurons were then fixed and stained with mouse anti-GFP antibody (visualized by goat anti-mouse antibody, green). As shown in Fig. S7 A and B, the GluA2 surface/total ratio was reduced in Tmem108 MT granule neurons, compared with WT neurons. These observations are in agreement with reduced eEPSC and mEPSC amplitudes in MT granule neurons. Together, these results suggest that Tmem108 promotes GluA2 surface expression, without changing total levels, and thus maintains spine morphology. This notion is supported by the observations that spine morphological deficits in Tmem108 MT DG neurons could be rescued by overexpressing GluA2 (Fig. 4 G and H)." Authors conclude: "Together, these results suggest that Tmem108 promotes GluA2 surface expression, without changing total levels, and thus maintains spine morphology. This notion is supported by the observations that spine morphological deficits in Tmem108 MT DG neurons could be rescued by overexpressing GluA2 (Fig. 4 G and H).". Experimental description: Figure S1 describes the generation of the "Tmem108 MT mice".

Annotated activities:
1. activity of Tmem108 [PMID 28096412]
   part of: regulation of neurotransmitter receptor localization to postsynaptic specialization membrane (occurs in glutamatergic synapse (part of hippocampal formation)) [PMID 28096412]

Gene products: Tmem108